Involvement of ncRNAs in modulating the Wnt signaling pathway in prostate cancer
Unlocking the role of non-coding RNAs in prostate cancer progression: exploring the interplay with the Wnt signaling pathway. Tong Bu, et al. Front Pharmacol. 2023;14(20):1269233. PMC10565042, F2

The involvement of ncRNAs in modulating the Wnt signaling pathway in prostate cancer. This diagram illustrates the involvement of ncRNAs in modulating the Wnt signaling pathway in PCa. Blue represents the role of suppressing the Wnt signaling pathway. Red represents roles that facilitate the Wnt signaling pathway.

Text mining of the figure suggests these Homo sapiens genes: MIR1271, MIR520B, APC, CTNNB1, RYK, SOX2-OT, SNHG17, SNHG12, LINC00115, SNHG1, LINC00689, LEF1-AS1, LINC01213
